# BCG vaccine
KEGG drug group DG00738

## Members
D03063  BCG vaccine (USP); Freeze-dried BCG vaccine (for percutaneous use) (JP18)  <JP/US>
D06466  Freeze-dried BCG for intravesical use  <JP/US>
